Organism: Acinetobacter baumannii (strain AB307-0294)

Sub-pathway: XMP from xanthine
Step 1 of 1: Xanthine phosphoribosyltransferase, gene xpt (ABBFA_000483), UniProt B7GW49, EC 2.4.2.22
  XMP + diphosphate = xanthine + 5-phospho-alpha-D-ribose 1-diphosphate [RHEA:10800]
  Location: Cytoplasm
  Function: Converts the preformed base xanthine, a product of nucleic acid breakdown, to xanthosine 5'-monophosphate (XMP), so it can be reused for RNA or DNA synthesis.
  Evidence for the pathway: by sequence model

Pathway: XMP biosynthesis via salvage pathway (purine metabolism) in Acinetobacter baumannii (strain AB307-0294).
